E3 ubiquitin-protein ligase RLIM
KEGG ortholog K16271
Symbol: RLIM, RNF12
EC: 2.3.2.27

Diseases:
X-linked syndromic intellectual developmental disorder (H00658)

Functional classification:
KEGG Orthology (KO) > Brite Hierarchies > Protein families: genetic information processing > Ubiquitin system
Enzymes > 2. Transferases > 2.3  Acyltransferases > 2.3.2  Aminoacyltransferases > 2.3.2.27  RING-type E3 ubiquitin transferase
Ubiquitin system > Ubiquitin ligases (E3) > Single Ring-finger type E3 > Other single Ring-finger type E3

Genes in model organisms:
Homo sapiens (human): RLIM
Mus musculus (house mouse): Rlim
Rattus norvegicus (rat): Rlim
Danio rerio (zebrafish): rlim

References:
Her YR and Chung IK. Ubiquitin Ligase RLIM Modulates Telomere Length Homeostasis through a Proteolysis of TRF1. J Biol Chem 284:8557-66 (2009) doi:10.1074/jbc.M806702200
